Wax biosynthesis

Organism: Homo sapiens
Source: Reactome R-HSA-9640463; GO: wax biosynthetic process (GO:0010025)

Parent pathway: Wax and plasmalogen biosynthesis

Waxes are esters of long chain fatty acids and long chain fatty alcohols that play an important role in protecting the skin surface from drying and abrasion. Enzymes that catalyze two reactions of wax biosynthesis have been characterized in humans. FAR1 and FAR2 catalyze the reduction of fatty acids to fatty alcohols in the peroxisome and AWAT1 and AWAT2 catalyze the reaction of fatty alcohols and acyl-CoA in the cytosol to form wax esters. The existence of a transport process, otherwise uncharacterized, to move fatty alcohols from the peroxisome to the cytosol is inferred from the observation that cultured cells that do not normally synthesize waxes can be induced to do so by co-transfection with DNA constructs encoding FAR and AWAT enzymes (Cheng & Russell 2004a,b).
Evidence (PubMed): 15220348, 15220349

Steps, following the curated links (steps without a link are placed after those that make their inputs):

Reaction 1: FAR2 reduces PalmCoA to HXOL
Peroxisomal fatty acyl-CoA reductase 2 (FAR2) catalyzes the reaction of palmitoyl-CoA (PalmCoA) and 2 NADPH + 2 H+ to form hexadecanol (HXOL), CoASH, and 2 NADP+. As judged from mRNA levels, FAR2 is not widely expressed in the body but is abundant in brain (Cheng and Russell 2004).
Inputs: 2 NADPH + PALM-CoA + 2 H+
Outputs: HXOL + CoA-SH + 2 NADP+
Compartment: cytosol
Enzyme or catalyst: FAR2 [peroxisomal membrane], oxidoreductase activity (EC 1)
Where:
  PALM-CoA = palmitoyl-CoA(4-)
  HXOL = hexadecan-1-ol
  CoA-SH = coenzyme A(4-)
Evidence (PubMed): 15220348
Leads to: step 3
Leads on, in another pathway, to: ABCD1-3 dimers transfer LCFAs from cytosol to peroxisomal matrix (in ABC transporters in lipid homeostasis)

Reaction 2: FAR1 reduces PalmCoA to HXOL
Peroxisomal fatty acyl-CoA reductase 1 (FAR1) catalyzes the reaction of palmitoyl-CoA (PalmCoA) and 2 NADPH + 2 H+ to form hexadecanol (HXOL), CoASH, and 2 NADP+. As judged from mRNA levels, FAR1 is widely expressed in the body (Cheng and Russell 2004).
Inputs: 2 NADPH + PALM-CoA + 2 H+
Outputs: HXOL + CoA-SH + 2 NADP+
Compartment: cytosol
Enzyme or catalyst: FAR1 [peroxisomal membrane], oxidoreductase activity (EC 1)
Evidence (PubMed): 15220348
Leads to: step 3
Leads on, in another pathway, to: ABCD1-3 dimers transfer LCFAs from cytosol to peroxisomal matrix (in ABC transporters in lipid homeostasis)

Reaction 3: Transport of cytosolic HXOL to the peroxisome
The existence of a mechanism to transport HXOL (hexadecanol) between the cytosol and the peroxisomal matrix is inferred from studies of wax synthesis in cultured cells (Cheng & Russell 2004). A transporter for HXOL has not been identified.
Inputs: HXOL [cytosol]
Outputs: HXOL [peroxisomal matrix]
Evidence (PubMed): 15220349

Reaction 4: AWAT2 transfers PALM from PALM-CoA to HXOL, forming palmityl palmitate ester
AWAT2 (Acyl-CoA wax alcohol acyltransferase 2, also known as MFAT and DC4) associated with the endoplasmic reticulum membrane catalyzes the reaction of HXOL (hexadecanol) and PALM-CoA (palmitoyl-CoA) to form the wax monoester palmityl palmitate. The enzyme also acts efficiently on other long-chain fatty alcohols and fatty acyl CoAs. It is abundant in skin and is thought to play a central role in the synthesis of wax molecules that protect the skin from drying (Cheng & Russell 2004; Turkish et al. 2005; Yen et al. 2005).
Inputs: HXOL + PALM-CoA
Outputs: CoA-SH + PALM-PALM
Compartment: cytosol
Enzyme or catalyst: AWAT2 [endoplasmic reticulum membrane], long-chain-alcohol O-fatty-acyltransferase activity (EC 2.3.1.75)
Where:
  PALM-PALM = palmityl palmitate
Evidence (PubMed): 15671038, 15220349, 16106050

Reaction 5: AWAT1 transfers acyl group from acyl-CoA to ARACOH, forming wax esters
Arachidyl alcohol (ARACOH) is straight-chain fatty alcohol of C20 length used as an emollient in cosmetics. Esterification of alcohols with fatty acids represents the formation of both storage and cytoprotective molecules in the body. Overproduction of these esters is associated with several disease pathologies, including atherosclerosis and obesity. The ER membrane-associated acyl-CoA wax alcohol acyltransferase 1 (AWAT1) mediates the esterification of its preferred substrate ARACOH (Turkish et al. 2005).
Inputs: ARACOH + Acyl-CoA
Outputs: CoA-SH + wax ester
Compartment: endoplasmic reticulum lumen
Enzyme or catalyst: AWAT1 [endoplasmic reticulum membrane], long-chain-alcohol O-fatty-acyltransferase activity (EC 2.3.1.75)
Where:
  ARACOH = icosan-1-ol
Evidence (PubMed): 15671038

Reaction 6: AWAT2 transfers PALM from PALM-CoA to atROL, forming atR-PALM
AWAT2 (Acyl-CoA wax alcohol acyltransferase 2, also known as MFAT and DC4) associated with the endoplasmic reticulum membrane catalyzes the reaction of atROL (all-trans retinol) and PALM-CoA (palmitoyl-CoA) to form the ester retinyl palmitate. This ester is thought to provide an inactive storage form of retinol and might play a role in protecting skin, where AWAT2 is most abundant from the effects of UV light (Arne et al. 2017; Yen et al. 2005).
Inputs: PALM-CoA + atROL
Outputs: atR-PALM + CoA-SH
Compartment: cytosol
Enzyme or catalyst: AWAT2 [endoplasmic reticulum membrane], retinol O-fatty-acyltransferase activity (EC 2.3.1.76)
Where:
  atROL = all-trans-retinol
  atR-PALM = all-trans-retinyl palmitate
Evidence (PubMed): 28096191, 16106050

Members (4): AWAT1, AWAT2, FAR1, FAR2